Caption: Proposed biosynthetic pathway of compounds 1–5.
Paper: Structurally Diverse Polycyclic Salicylaldehyde Derivative Enantiomers from a Marine-Derived Fungus Eurotium sp. SCSIO F452. Wei-Mao Zhong, et al. Mar Drugs. 2021 Oct;19(10):543. PMC8538301, S1
Pathway figure: Structurally Diverse Polycyclic Salicylaldehyde Derivative Enantiomers from a Marine-Derived Fungus Eurotium sp. SCSIO F452
